Caption: Status of different compartments in T2DM. In case of T2DM, the enzymes of the de novo ceramide synthesis, sphingomyelinase (SMPD), and ceramide kinase (CERK) genes are upregulated (⚫). CERT gene which is responsible for the transport of ceramide from ER to Golgi complex is downregulated (x). Consequently, this scenario might result in increased ER stress, insulin resistance, and inflammation, all of which are key pathologies associated with T2DM.
Paper: Sphingolipid Metabolic Pathway: An Overview of Major Roles Played in Human Diseases. Raghavendra Pralhada Rao, et al. J Lipids. 2013;2013:178910. PMC3747619, F4
Pathway figure: Status of different compartments in T2DM
